Reaction: NADH (MNXM10) + (6Z,9Z,12Z,15Z)-octadecatetraenoate (MNXM5608) = cis-9-octadecenal (MNXM737572) + NAD(+) (MNXM8) + H2O (WATER)
Not balanced or not checked.
Compounds:
- NADH (MNXM10; chebi:57945), C21H27N7O14P2, charge -2, SMILES NC(=O)C1=CN([C@@H]2O[C@H](COP(=O)([O-])OP(=O)([O-])OC[C@H]3O[C@@H](N4C=NC5=C4N=CN=C5N)[C@H](O)[C@@H]3O)[C@@H](O)[C@H]2O)C=CC1
- (6Z,9Z,12Z,15Z)-octadecatetraenoate (MNXM5608; chebi:77222), C18H27O2, charge -1, SMILES CC/C=C\C/C=C\C/C=C\C/C=C\CCCCC(=O)[O-]
- cis-9-octadecenal (MNXM737572; metacycM:CPD-12667), C18H34O, charge 0, SMILES CCCCCCCC/C=C\CCCCCCCC=O
- NAD(+) (MNXM8; chebi:57540), C21H26N7O14P2, charge -1, SMILES NC(=O)C1=CC=C[N+]([C@@H]2O[C@H](COP(=O)([O-])OP(=O)([O-])OC[C@H]3O[C@@H](N4C=NC5=C4N=CN=C5N)[C@H](O)[C@@H]3O)[C@@H](O)[C@H]2O)=C1
- H2O (WATER; mnx:WATER), H2O, charge 0, SMILES [H]O[H]

The same reaction in each source database:
- ModelSEED: H2O + NAD + 9-octadecenal = NADH + 8 H+ + Stearidonic acid

Names: aldehyde dehydrogenase [NAD(P)+]; ALDEHYDE-DEHYDROGENASE-NADORNOP+-RXN.c.metaexp.CPD-12653_CPD-12667_NAD_NADH; ALDH; aldehyde:NAD(P)+ oxidoreductase; aldehyde dehydrogenase [NAD(P)(+)]
EC numbers: 1.2.1.5 (aldehyde dehydrogenase [NAD(P)(+)])
Source identifiers: ModelSEED rxn36449
MetaNetX MNXR181766
